# mmu-miR-448-5p

Organism: Mus musculus
Source: miRTarBase
Content: experimentally tested microRNA to target interactions; genes are those of the organism named

Weak evidence from HITS-CLIP, PMID 21258322 (9):
- Colec12 (collectin sub-family member 12)
- Fign (fidgetin)
- Intu (inturned planar cell polarity protein)
- Nufip2 (nuclear FMR1 interacting protein 2)
- Tbr1 (T-box brain transcription factor 1)
- Trp53rka (transformation related protein 53 regulating kinase A)
- Utp23 (UTP23 small subunit processome component)
- Zfp970 (zinc finger protein 970)
- Zfp971 (zinc finger protein 971)

Weak evidence from HITS-CLIP, PMID 23142080 (1):
- Tnrc6c (trinucleotide repeat containing 6c)

Weak evidence from HITS-CLIP, PMID 25083871 (3):
- Akr1c14 (aldo-keto reductase family 1, member C14)
- Lamp2 (lysosomal-associated membrane protein 2)
- Csnk1g1 (casein kinase 1, gamma 1)
